A drug

[Properties]
- Formula: C23H28Cl2O5
- Exact mass: 454.1314
- Mol weight: 455.37

[Efficacy]
- Anti-inflammatory (topical), Glucocorticoid receptor agonist

[Targets]
- NR3C1 (GR)

[Pathways of the targets]
- Neuroactive ligand-receptor interaction (hsa04080)

The drug described above: Dichlorisone acetate
KEGG drug D07815
Also called: Dichlorisone 21-acetate; Dermaren (TN)

[Classification]
- Target-based classification of drugs > Nuclear receptors > Estrogen like receptors > 3-Ketosteroid receptor > NR3C1 (GR)

[Comment]
- Adrenal cortex hormone
- Chemical structure group: DG02936

[Cross-references]
- CAS: 79-61-8
- PubChem: 96024512
- LigandBox: D07815
- NIKKAJI: J4.236F
